MNXR176986: very-long-chain 3-ketoacyl-CoA synthase

Reaction: malonyl-CoA (MNXM1106093) + Very-long-Chain-234-Saturated-acyl-CoAs (MNXM728072) = CO2 (MNXM13) + CoA (MNXM727276) + a very-long-chain 3-oxoacyl-CoA (MNXM97441)
Not balanced or not checked.
Compounds:
- malonyl-CoA (MNXM1106093; chebi:57384), C24H33N7O19P3S, charge -5, SMILES CC(C)(COP(=O)([O-])OP(=O)([O-])OC[C@H]1O[C@@H](N2C=NC3=C2N=CN=C3N)[C@H](O)[C@@H]1OP(=O)([O-])[O-])[C@@H](O)C(=O)NCCC(=O)NCCSC(=O)CC(=O)[O-]
- Very-long-Chain-234-Saturated-acyl-CoAs (MNXM728072; seedM:cpd28329), C44H75N7O17P3S*, charge -4, SMILES [*]CCCCCCCCCCCCCCCCCCCCCCC(=O)SCCNC(=O)CCNC(=O)[C@H](O)C(C)(C)COP(=O)([O-])OP(=O)([O-])OC[C@H]1O[C@@H](N2C=NC3=C(N)N=CN=C32)[C@H](O)[C@@H]1OP(=O)([O-])[O-]
- CO2 (MNXM13; chebi:16526), CO2, charge 0, SMILES O=C=O
- CoA (MNXM727276; chebi:57287), C21H32N7O16P3S, charge -4, SMILES CC(C)(COP(=O)([O-])OP(=O)([O-])OC[C@H]1O[C@@H](N2C=NC3=C2N=CN=C3N)[C@H](O)[C@@H]1OP(=O)([O-])[O-])[C@@H](O)C(=O)NCCC(=O)NCCS
- a very-long-chain 3-oxoacyl-CoA (MNXM97441; metacycM:Very-Long-Chain-oxoacyl-CoAs), C44H73N7O18P3S*, charge -4, SMILES [*]CCCCCCCCCCCCCCCCCCCCC(=O)CC(=O)SCCNC(=O)CCNC(=O)[C@H](O)C(C)(C)COP(=O)([O-])OP(=O)([O-])OC[C@H]1O[C@@H](N2C=NC3=C2N=CN=C3N)[C@H](O)[C@@H]1OP(=O)([O-])[O-]
EC numbers: 2.3.1.-

The same reaction in each source database:
- ModelSEED rxn24385 (very-long-chain 3-ketoacyl-CoA synthase; RXN-7697.c): Malonyl-CoA + Very-long-Chain-234-Saturated-acyl-CoAs = CoA + CO2 + Very-Long-Chain-oxoacyl-CoAs
- ModelSEED rxn24386 (very-long-chain 3-ketoacyl-CoA synthase; RXN-7697.v): Malonyl-CoA + Very-long-Chain-234-Saturated-acyl-CoAs = CoA + CO2 + Very-Long-Chain-oxoacyl-CoAs
